GPC3
Organism: Homo sapiens
Identifier: P51654
Protein name: Glypican-3

Regulation collected from pathway and interaction resources:
CD81 (CD81 antigen) acts on GPC3 [Ramilowski2015; PMID 23665349]
Signalling regulators without a cited paper, each activates GPC3: FURIN [Wang]; IHH [KEGG]
AR (Androgen receptor) regulates transcription of GPC3 [HTRIdb; PMID 20610535]
FOXP3 (Forkhead box protein P3) regulates transcription of GPC3 [HTRIdb; PMID 20554955]
MYC (Myc proto-oncogene protein) induces transcription of GPC3 [ExTRI, NTNU.Curated; PMID 22706665]
SP1 (Transcription factor Sp1) induces transcription of GPC3 [ExTRI, GEREDB, NTNU.Curated, RegNetwork, TRED, DoRothEA confidence D; PMID 9651473]
TP73 (Tumor protein p73) regulates transcription of GPC3 [HTRIdb; PMID 21245298]
hsa-miR-520c-3p targets the mRNA of GPC3 [miRTarBase; PMID 23607462, 23647462, 27633306]
hsa-miR-219 targets the mRNA of GPC3 [miRTarBase; PMID 22449976]
hsa-miR-527 targets the mRNA of GPC3 [miRTarBase; PMID 33613718]

Intercellular roles and location: cell surface, cell surface ligand, extracellular, intracellular, ligand regulator, plasma membrane, receptor, receptor regulator, secreted, transmembrane
NetPath pathways: Wnt
SignaLink pathways: Hedgehog; WNT